Pathway figure: The roles of circ-ZNF277/miR-378d/Rab10 axis in Mtb-macrophage interaction
Paper: Circular RNA ZNF277 Sponges miR-378d to Inhibit the Intracellular Survival of Mycobacterium tuberculosis by Upregulating Rab10. Yifan Zhu, et al. Cells. 2025 Feb;14(4). PMC11853707, F9
Automatic matches of the figure's words to Homo sapiens gene names (unchecked): RELA, SYT1, GORASP1, WNK1, MT1JP, NCAPG2, RAB10, IL1A, IL1B, IL6, TNF

Caption: Model for the roles of circ-ZNF277/miR-378d/Rab10 axis in Mtb-macrophage interaction. The Circular RNA ZNF277 is upregulated during Mtb infection. Circ-ZNF277 could bind microRNA-378d (miR-378d), blocking miR-378d’s inhibitory effect on Rab10, activating the NF-κB signaling pathway, and increasing the secretion of pro-inflammatory cytokines (IL-1β, IL-6, and TNF-α). This ultimately inhibits the survival of Mtb in THP-1 cells
